Homocysteine
Mus musculus, Comparative Toxicogenomics Database, MeSH D006710

Homocysteine results in increased expression of mRNA:
- Casp1, Nlrc3, Pycard (PMID 22647887)
- Acadm, Calr (PMID 26993217)
- Acta2, S100a4 (PMID 21647593)
- Cybb (PMID 20116427)
- Des (PMID 20036696)
- Nos2 (PMID 18540024)

Homocysteine results in increased expression of protein:
- Acta2, S100a4 (PMID 21647593)
- Mthfr, Rela (PMID 18540024)
- Acadm (PMID 26993217)
- Cybb (PMID 20116427)
- Des (PMID 20036696)

Homocysteine results in decreased expression of mRNA:
- Cdh3, Tjp1 (PMID 21647593)
- Nphs1, Nphs2 (PMID 20036696)
- Nos3 (PMID 20305681)
- Vegfa (PMID 20116427)

Homocysteine results in decreased expression of protein:
- Cdh3, Tjp1 (PMID 21647593)
- Nphs1, Nphs2 (PMID 20036696)

Homocysteine results in increased phosphorylation of protein:
- Mapk1, Mapk3 (PMID 19850060)
- Mapk14 (PMID 20305681)

Homocysteine results in decreased phosphorylation of protein:
- Akt1, Nos3 (PMID 20305681)

Homocysteine results in increased activity of protein:
- Casp1 (PMID 22647887)
- Casp3 (PMID 20305681)

Homocysteine affects the localization of protein:
- Cybb, Ncf1 (PMID 20036696)

Homocysteine affects the expression of mRNA:
- Isl1 (PMID 19638421)

Homocysteine affects the activity of protein:
- Nt5e (PMID 24055814)

Homocysteine results in decreased secretion of protein:
- Vegfa (PMID 22647887)

Interactions in context:
- CYBB mutant form inhibits the reaction [[Folic Acid deficiency results in increased abundance of Homocysteine] which results in increased expression of ACTA2 mRNA] (PMID 21647593)
- CYBB mutant form inhibits the reaction [[Folic Acid deficiency results in increased abundance of Homocysteine] which results in increased expression of ACTA2 protein] (PMID 21647593)
- [Folic Acid deficiency results in increased abundance of Homocysteine] which results in increased expression of ACTA2 mRNA (PMID 21647593)
- [Folic Acid deficiency results in increased abundance of Homocysteine] which results in increased expression of ACTA2 protein (PMID 21647593)
- Atorvastatin inhibits the reaction [Homocysteine results in decreased phosphorylation of AKT1 protein] (PMID 20305681)
- APP protein results in increased abundance of Homocysteine (PMID 16837103)
- CASP1 protein affects the reaction [Homocysteine promotes the reaction [NLRC3 protein binds to PYCARD protein binds to CASP1 protein]] (PMID 22647887)
- CASP1 protein affects the reaction [Homocysteine results in decreased secretion of VEGFA protein] (PMID 22647887)
- [Folic Acid deficiency results in increased abundance of Homocysteine] promotes the reaction [NLRC3 protein binds to PYCARD protein binds to CASP1 protein] (PMID 22647887)
- Homocysteine promotes the reaction [NLRC3 protein binds to PYCARD protein binds to CASP1 protein] (PMID 22647887)
- PYCARD protein affects the reaction [Homocysteine promotes the reaction [NLRC3 protein binds to PYCARD protein binds to CASP1 protein]] (PMID 22647887)
- PYCARD protein affects the reaction [Homocysteine results in increased activity of CASP1 protein] (PMID 22647887)
- Atorvastatin inhibits the reaction [Homocysteine results in increased activity of CASP3 protein] (PMID 20305681)
- CBS protein affects the abundance of Homocysteine (PMID 23024785)
- CBS protein affects the abundance of Homocysteine metabolite (PMID 19204075)
- acetovanillone inhibits the reaction [Homocysteine results in decreased expression of CDH3 protein] (PMID 21647593)
- CYBB mutant form inhibits the reaction [[Folic Acid deficiency results in increased abundance of Homocysteine] which results in decreased expression of CDH3 mRNA] (PMID 21647593)
- CYBB mutant form inhibits the reaction [[Folic Acid deficiency results in increased abundance of Homocysteine] which results in decreased expression of CDH3 protein] (PMID 21647593)
- CYBB mutant form inhibits the reaction [Homocysteine results in decreased expression of CDH3 protein] (PMID 21647593)
- [Folic Acid deficiency results in increased abundance of Homocysteine] which results in decreased expression of CDH3 mRNA (PMID 21647593)
- [Folic Acid deficiency results in increased abundance of Homocysteine] which results in decreased expression of CDH3 protein (PMID 21647593)
- CYBB mutant form inhibits the reaction [[Folic Acid deficiency results in increased abundance of Homocysteine] which results in decreased expression of TJP1 mRNA] (PMID 21647593)
- CYBB mutant form inhibits the reaction [[Folic Acid deficiency results in increased abundance of Homocysteine] which results in increased expression of S100A4 mRNA] (PMID 21647593)
- CYBB mutant form inhibits the reaction [[Folic Acid deficiency results in increased abundance of Homocysteine] which results in increased expression of S100A4 protein] (PMID 21647593)
- CYBB mutant form inhibits the reaction [Homocysteine results in decreased expression of TJP1 protein] (PMID 21647593)
- CYBB mutant form inhibits the reaction [Homocysteine results in increased abundance of Superoxides] (PMID 21647593)
- CYBB mutant form inhibits the reaction [Homocysteine results in increased expression of S100A4 protein] (PMID 21647593)
- CYBB protein affects the reaction [Homocysteine results in decreased secretion of VEGFA protein] (PMID 20116427)
- CYBB protein affects the reaction [Homocysteine results in increased abundance of Superoxides] (PMID 20116427)
- CYBB protein mutant form inhibits the reaction [[Folic Acid deficiency results in increased abundance of Homocysteine] which results in decreased expression of NPHS1 mRNA] (PMID 20116427)
- CYBB protein mutant form inhibits the reaction [[Folic Acid deficiency results in increased abundance of Homocysteine] which results in decreased expression of NPHS2 mRNA] (PMID 20116427)
- CYBB protein mutant form inhibits the reaction [[Folic Acid deficiency results in increased abundance of Homocysteine] which results in increased expression of DES mRNA] (PMID 20116427)
- Filipin inhibits the reaction [Homocysteine affects the localization of CYBB protein] (PMID 20036696)
- methyl-beta-cyclodextrin inhibits the reaction [Homocysteine affects the localization of CYBB protein] (PMID 20036696)
- acetovanillone inhibits the reaction [Homocysteine results in increased expression of DES mRNA] (PMID 20036696)
- acetovanillone inhibits the reaction [Homocysteine results in increased expression of DES protein] (PMID 20036696)
- Amitriptyline inhibits the reaction [Homocysteine results in increased expression of DES protein] (PMID 23024785)
- diphenyleneiodonium inhibits the reaction [Homocysteine results in increased expression of DES mRNA] (PMID 20036696)
- diphenyleneiodonium inhibits the reaction [Homocysteine results in increased expression of DES protein] (PMID 20036696)
- Filipin inhibits the reaction [Homocysteine results in increased expression of DES mRNA] (PMID 20036696)
- Filipin inhibits the reaction [Homocysteine results in increased expression of DES protein] (PMID 20036696)
- [Folic Acid deficiency results in increased abundance of Homocysteine] which results in increased expression of DES mRNA (PMID 20116427)
- methyl-beta-cyclodextrin inhibits the reaction [Homocysteine results in increased expression of DES mRNA] (PMID 20036696)
- methyl-beta-cyclodextrin inhibits the reaction [Homocysteine results in increased expression of DES protein] (PMID 20036696)
- Folic Acid inhibits the reaction [Homocysteine affects the expression of ISL1 mRNA] (PMID 19638421)
- Inositol promotes the reaction [Folic Acid inhibits the reaction [Homocysteine affects the expression of ISL1 mRNA]] (PMID 19638421)
- 6-Cyano-7-nitroquinoxaline-2,3-dione inhibits the reaction [Homocysteine results in increased phosphorylation of MAPK1 protein] (PMID 19850060)
- 6-methyl-2-(phenylethynyl)pyridine inhibits the reaction [Homocysteine results in increased phosphorylation of MAPK1 protein] (PMID 19850060)
- alpha-methyl-4-carboxyphenylglycine inhibits the reaction [Homocysteine results in increased phosphorylation of MAPK1 protein] (PMID 19850060)
- Cystine affects the reaction [Homocysteine results in increased phosphorylation of MAPK1 protein] (PMID 19850060)
- Dizocilpine Maleate inhibits the reaction [Homocysteine results in increased phosphorylation of MAPK1 protein] (PMID 19850060)
- N-(2(R)-2-(hydroxamidocarbonylmethyl)-4-methylpentanoyl)-L-tryptophan methylamide inhibits the reaction [Homocysteine results in increased phosphorylation of MAPK1 protein] (PMID 19850060)
- RTKI cpd inhibits the reaction [Homocysteine results in increased phosphorylation of MAPK1 protein] (PMID 19850060)
- Atorvastatin inhibits the reaction [Homocysteine results in increased phosphorylation of MAPK14 protein] (PMID 20305681)
- 6-Cyano-7-nitroquinoxaline-2,3-dione inhibits the reaction [Homocysteine results in increased phosphorylation of MAPK3 protein] (PMID 19850060)
- 6-methyl-2-(phenylethynyl)pyridine inhibits the reaction [Homocysteine results in increased phosphorylation of MAPK3 protein] (PMID 19850060)
- alpha-methyl-4-carboxyphenylglycine inhibits the reaction [Homocysteine results in increased phosphorylation of MAPK3 protein] (PMID 19850060)
- Cystine affects the reaction [Homocysteine results in increased phosphorylation of MAPK3 protein] (PMID 19850060)
- Dizocilpine Maleate inhibits the reaction [Homocysteine results in increased phosphorylation of MAPK3 protein] (PMID 19850060)
- N-(2(R)-2-(hydroxamidocarbonylmethyl)-4-methylpentanoyl)-L-tryptophan methylamide inhibits the reaction [Homocysteine results in increased phosphorylation of MAPK3 protein] (PMID 19850060)
- RTKI cpd inhibits the reaction [Homocysteine results in increased phosphorylation of MAPK3 protein] (PMID 19850060)
- Homocysteine results in increased activity of and results in increased expression of MMP9 protein (PMID 22326992)
- [MTHFR gene mutant form co-treated with Methotrexate] results in increased abundance of Homocysteine (PMID 19593106)
- MTHFR protein affects the abundance of Homocysteine metabolite (PMID 19204075)
- MTRR protein affects the abundance of Homocysteine (PMID 17369066)
- Filipin inhibits the reaction [Homocysteine affects the localization of NCF1 protein] (PMID 20036696)
- methyl-beta-cyclodextrin inhibits the reaction [Homocysteine affects the localization of NCF1 protein] (PMID 20036696)
- acetyl-aspartyl-glutamyl-valyl-aspartal inhibits the reaction [Homocysteine results in decreased expression of NFE2L2 protein] (PMID 22964297)
- Homocysteine results in decreased phosphorylation of and results in decreased expression of NFE2L2 protein (PMID 22964297)
- L 709049 inhibits the reaction [Homocysteine results in decreased expression of NFE2L2 protein] (PMID 22964297)
- N-(4-fluorophenylsulfonyl)-L-valyl-L-leucinal inhibits the reaction [Homocysteine results in decreased phosphorylation of and results in decreased expression of NFE2L2 protein] (PMID 22964297)
- Homocysteine affects the reaction [Simvastatin results in increased expression of NOS2 protein] (PMID 18540024)
- Simvastatin promotes the reaction [Homocysteine results in increased expression of NOS2 mRNA] (PMID 18540024)
- Atorvastatin inhibits the reaction [Homocysteine results in decreased expression of NOS3 mRNA] (PMID 20305681)
- Atorvastatin inhibits the reaction [Homocysteine results in decreased phosphorylation of NOS3 protein] (PMID 20305681)
- acetovanillone inhibits the reaction [Homocysteine results in decreased expression of NPHS1 mRNA] (PMID 20036696)
- acetovanillone inhibits the reaction [Homocysteine results in decreased expression of NPHS1 protein] (PMID 20036696)
- diphenyleneiodonium inhibits the reaction [Homocysteine results in decreased expression of NPHS1 mRNA] (PMID 20036696)
- diphenyleneiodonium inhibits the reaction [Homocysteine results in decreased expression of NPHS1 protein] (PMID 20036696)
- Filipin inhibits the reaction [Homocysteine results in decreased expression of NPHS1 mRNA] (PMID 20036696)
- Filipin inhibits the reaction [Homocysteine results in decreased expression of NPHS1 protein] (PMID 20036696)
- [Folic Acid deficiency results in increased abundance of Homocysteine] which results in decreased expression of NPHS1 mRNA (PMID 20116427)
- methyl-beta-cyclodextrin inhibits the reaction [Homocysteine results in decreased expression of NPHS1 mRNA] (PMID 20036696)
- methyl-beta-cyclodextrin inhibits the reaction [Homocysteine results in decreased expression of NPHS1 protein] (PMID 20036696)
- acetovanillone inhibits the reaction [Homocysteine results in decreased expression of NPHS2 mRNA] (PMID 20036696)
- acetovanillone inhibits the reaction [Homocysteine results in decreased expression of NPHS2 protein] (PMID 20036696)
- Amitriptyline inhibits the reaction [Homocysteine results in decreased expression of NPHS2 protein] (PMID 23024785)
- diphenyleneiodonium inhibits the reaction [Homocysteine results in decreased expression of NPHS2 mRNA] (PMID 20036696)
- diphenyleneiodonium inhibits the reaction [Homocysteine results in decreased expression of NPHS2 protein] (PMID 20036696)
- Filipin inhibits the reaction [Homocysteine results in decreased expression of NPHS2 mRNA] (PMID 20036696)
- Filipin inhibits the reaction [Homocysteine results in decreased expression of NPHS2 protein] (PMID 20036696)
- [Folic Acid deficiency results in increased abundance of Homocysteine] which results in decreased expression of NPHS2 mRNA (PMID 20116427)
- methyl-beta-cyclodextrin inhibits the reaction [Homocysteine results in decreased expression of NPHS2 mRNA] (PMID 20036696)
- methyl-beta-cyclodextrin inhibits the reaction [Homocysteine results in decreased expression of NPHS2 protein] (PMID 20036696)
- [Methionine results in increased abundance of Homocysteine] which results in decreased activity of PON1 protein (PMID 19028542)
- [Resveratrol results in increased abundance of Homocysteine] which results in decreased activity of PON1 protein (PMID 19028542)
- PYCARD protein affects the reaction [Homocysteine results in decreased secretion of VEGFA protein] (PMID 22647887)
- Homocysteine inhibits the reaction [Simvastatin results in decreased expression of RELA protein] (PMID 18540024)
- acetovanillone inhibits the reaction [Homocysteine results in increased expression of S100A4 protein] (PMID 21647593)
- [Folic Acid deficiency results in increased abundance of Homocysteine] which results in increased expression of S100A4 mRNA (PMID 21647593)
- [Folic Acid deficiency results in increased abundance of Homocysteine] which results in increased expression of S100A4 protein (PMID 21647593)
- SLC46A1 protein affects the abundance of Homocysteine metabolite (PMID 19204075)
- acetovanillone inhibits the reaction [Homocysteine results in decreased expression of TJP1 protein] (PMID 21647593)
- [Folic Acid deficiency results in increased abundance of Homocysteine] which results in decreased expression of TJP1 mRNA (PMID 21647593)
- Amitriptyline inhibits the reaction [Homocysteine results in decreased secretion of VEGFA protein] (PMID 23024785)
- diphenyleneiodonium inhibits the reaction [Homocysteine results in decreased secretion of VEGFA protein] (PMID 20116427)
- Homocysteine results in decreased expression of and results in decreased secretion of VEGFA protein (PMID 20116427, 23024785)

Effects on cell and tissue processes:
- Homocysteine affects activation of cysteine-type endopeptidase activity, in Podocytes, Cells, Cultured (PMID 22647887)
- PYCARD protein affects the reaction [Homocysteine affects activation of cysteine-type endopeptidase activity], in Podocytes, Cells, Cultured (PMID 22647887)
- Homocysteine results in increased ADP catabolic process, in Peritoneum, Macrophages, Cells, Cultured (PMID 24055814)
- [Homocysteine results in increased ADP catabolic process] which results in decreased abundance of Inosine, in Peritoneum, Macrophages, Cells, Cultured (PMID 24055814)
- [Homocysteine results in increased ADP catabolic process] which results in increased abundance of Adenosine, in Peritoneum, Macrophages, Cells, Cultured (PMID 24055814)
- Homocysteine results in increased AMP catabolic process, in Peritoneum, Macrophages, Cells, Cultured (PMID 24055814)
- [Homocysteine results in increased AMP catabolic process] which results in decreased abundance of Inosine, in Peritoneum, Macrophages, Cells, Cultured (PMID 24055814)
- [Homocysteine results in increased AMP catabolic process] which results in increased abundance of Adenosine, in Peritoneum, Macrophages, Cells, Cultured (PMID 24055814)
- Atorvastatin inhibits the reaction [Homocysteine results in increased apoptotic process], in Bone Marrow, Stem Cells, Endothelial Cells (PMID 20305681)
- Homocysteine results in increased apoptotic process, in Bone Marrow, Stem Cells, Endothelial Cells (PMID 20305681)
- Homocysteine results in increased ATP metabolic process, in Peritoneum, Macrophages, Cells, Cultured (PMID 24055814)
- [Homocysteine results in increased ATP metabolic process] which results in decreased abundance of Inosine, in Peritoneum, Macrophages, Cells, Cultured (PMID 24055814)
- [Homocysteine results in increased ATP metabolic process] which results in increased abundance of Adenosine, in Peritoneum, Macrophages, Cells, Cultured (PMID 24055814)
- Atorvastatin inhibits the reaction [Homocysteine results in decreased cell differentiation], in Bone Marrow, Stem Cells, Endothelial Cells (PMID 20305681)
- Homocysteine results in decreased cell differentiation, in Bone Marrow, Stem Cells, Endothelial Cells (PMID 20305681)
- Atorvastatin inhibits the reaction [Homocysteine results in decreased cell population proliferation], in Bone Marrow, Stem Cells, Endothelial Cells (PMID 20305681)
- Homocysteine results in decreased cell population proliferation, in Bone Marrow, Stem Cells, Endothelial Cells (PMID 20305681)
- Folic Acid inhibits the reaction [Homocysteine affects heart formation], in Embryo, Mammalian, Heart (PMID 26993217)
- Homocysteine affects heart formation, in Embryo, Mammalian, Heart (PMID 26993217)
- [AGT protein affects homocysteine metabolic process] which results in increased abundance of Homocysteine, in Plasma (PMID 24386282)
- [Dietary Fats affects homocysteine metabolic process] which results in increased abundance of Homocysteine, in Serum (PMID 29986310)
- [Folic Acid deficiency affects homocysteine metabolic process] which results in increased abundance of Homocysteine, in Serum (PMID 25384423)
- Folic Acid inhibits the reaction [[Dietary Fats affects homocysteine metabolic process] which results in increased abundance of Homocysteine], in Serum (PMID 29986310)
- Homocysteine inhibits the reaction [[AGT protein affects homocysteine metabolic process] which results in increased abundance of Homocysteine], in Plasma (PMID 24386282)
- Folic Acid inhibits the reaction [Homocysteine affects lipid localization], in Placenta (PMID 26993217)
- Homocysteine affects lipid localization, in Placenta (PMID 26993217)
- Homocysteine affects lipid localization, in Embryo, Mammalian, Heart (PMID 26993217)
- [[Streptozocin co-treated with Dietary Fats] affects one-carbon metabolic process] which results in increased abundance of Homocysteine, in Plasma (PMID 29127188)
- Homocysteine results in decreased placenta development, in Placenta (PMID 26993217)
- CASP1 protein affects the reaction [Homocysteine affects positive regulation of NLRP3 inflammasome complex assembly], in Podocytes, Cells, Cultured (PMID 22647887)
- [Folic Acid deficiency results in increased abundance of Homocysteine] which affects positive regulation of NLRP3 inflammasome complex assembly, in Kidney Glomerulus (PMID 22647887)
- Homocysteine affects positive regulation of NLRP3 inflammasome complex assembly, in Podocytes, Cells, Cultured (PMID 22647887)
- PYCARD protein affects the reaction [Homocysteine affects positive regulation of NLRP3 inflammasome complex assembly], in Podocytes, Cells, Cultured (PMID 22647887)
- Homocysteine affects regulation of cytoskeleton organization, in Podocytes, Cells, Cultured (PMID 22647887)
- [Folic Acid deficiency affects regulation of homocysteine metabolic process] which results in increased abundance of Homocysteine, in Serum (PMID 30153273)
- Atorvastatin inhibits the reaction [Homocysteine results in increased response to oxidative stress], in Bone Marrow, Stem Cells, Endothelial Cells (PMID 20305681)
- Homocysteine results in increased response to oxidative stress, in Bone Marrow, Stem Cells, Endothelial Cells (PMID 20305681)
- CASP1 protein affects the reaction [Homocysteine results in decreased vascular endothelial growth factor production], in Podocytes, Cells, Cultured (PMID 22647887)
- Homocysteine results in decreased vascular endothelial growth factor production, in Podocytes, Cells, Cultured (PMID 22647887)
- PYCARD protein affects the reaction [Homocysteine results in decreased vascular endothelial growth factor production], in Podocytes, Cells, Cultured (PMID 22647887)
